# CTNNB1-BTRC-PHF19 (short isoform) complex

Organism: Homo sapiens
Source: CORUM
Cell line: Hepatocellular carcinoma (HCC) cells
Purification: coimmunoprecipitation
Reference: PMID 29483096

PCL3s is the short splice variant of PHF19 (PCL3) (Q5T6S3-2).

Subunits (3):
- BTRC (beta-transducin repeat containing E3 ubiquitin protein ligase): F-box/WD repeat-containing protein 1A
- CTNNB1 (catenin beta 1): Catenin beta-1
- PHF19 (PHD finger protein 19): PHD finger protein 19

Synonyms: PCL3s-beta-catenin-beta-TrC complex
Functions: regulation of protein ubiquitination
